Type: protein
Organism: Homo sapiens

Curated causal relations that act on it:
UBE2D1 (Ubiquitin-conjugating enzyme E2 D1) up-regulates the activity of [this protein] by binding.
  Evidence (PMID 16522193; Homo sapiens, HEK-293 cell): MEX can act as an E3, Ub (ubiquitin) ligase, through the E2, Ub-conjugating enzymes UbcH5a, UbcH5c or UbcH6. A region of MEX that contains the RING fingers and the ZZ zinc finger was required for interaction with UbcH5a and MEX self-association, whereas the SWIM domain was critical for MEX ubiquitination. The expression of MEX promoted apoptosis that was induced through Fas, DR (death receptor) 3 and DR4 signalling, but not that mediated by the BH3 (Bcl-2 homology 3)-only protein BimEL or the chemotherapeutic drug adriamycin.

UBE2D3 (Ubiquitin-conjugating enzyme E2 D3) up-regulates the activity of [this protein] by binding.
  Evidence (PMID 16522193; Homo sapiens, HEK-293 cell): MEX can act as an E3, Ub (ubiquitin) ligase, through the E2, Ub-conjugating enzymes UbcH5a, UbcH5c or UbcH6. A region of MEX that contains the RING fingers and the ZZ zinc finger was required for interaction with UbcH5a and MEX self-association, whereas the SWIM domain was critical for MEX ubiquitination. The expression of MEX promoted apoptosis that was induced through Fas, DR (death receptor) 3 and DR4 signalling, but not that mediated by the BH3 (Bcl-2 homology 3)-only protein BimEL or the chemotherapeutic drug adriamycin.

UBE2E1 (Ubiquitin-conjugating enzyme E2 E1) up-regulates the activity of [this protein] by binding.
  Evidence (PMID 16522193; Homo sapiens, HEK-293 cell): MEX can act as an E3, Ub (ubiquitin) ligase, through the E2, Ub-conjugating enzymes UbcH5a, UbcH5c or UbcH6. A region of MEX that contains the RING fingers and the ZZ zinc finger was required for interaction with UbcH5a and MEX self-association, whereas the SWIM domain was critical for MEX ubiquitination. The expression of MEX promoted apoptosis that was induced through Fas, DR (death receptor) 3 and DR4 signalling, but not that mediated by the BH3 (Bcl-2 homology 3)-only protein BimEL or the chemotherapeutic drug adriamycin.

Ub:E2 (complex: E2 conjugating enzyme, Ubiquitin) up-regulates the activity of [this protein] by ubiquitination.
  Evidence (PMID 34199813; Homo sapiens): The ubiquitination process is mediated sequentially by three classes of enzymes consisting of a Ub-activating enzyme E1, a Ub-conjugating enzyme E2, and a Ub ligase E3. Ub is first activated by E1 in an adenosine 5′-triphosphate (ATP)-dependent manner t

Regulated entity: ZSWIM2
Identifier: Q8NEG5
Protein name: E3 ubiquitin-protein ligase ZSWIM2